A KEGG ortholog group

[Reactions catalysed]
  D-glycero-beta-D-manno-Heptose 1,7-bisphosphate + H2O <=> D-glycero-beta-D-manno-Heptose 1-phosphate + Orthophosphate (R05647)
  D-glycero-alpha-D-manno-Heptose 1,7-bisphosphate + H2O <=> D-glycero-alpha-D-manno-Heptose 1-phosphate + Orthophosphate (R09771)

[Pathways]
  O-Antigen nucleotide sugar biosynthesis (map00541)
  Metabolic pathways (map01100)
  Biosynthesis of nucleotide sugars (map01250)

[Modules]
  ADP-LDmanHep biosynthesis, sedoheptulose-7P => ADP-LDmanHep (M00064)
  GDP-DDmanHep biosynthesis, sedoheptulose-7P => GDP-DDmanHep (M01028)

[Functional classification]
  KEGG Orthology (KO) > Brite Hierarchies > Protein families: metabolism > Lipopolysaccharide biosynthesis proteins
  Enzymes > 3. Hydrolases > 3.1  Acting on ester bonds > 3.1.3  Phosphoric-monoester hydrolases > 3.1.3.82  D-glycero-beta-D-manno-heptose 1,7-bisphosphate 7-phosphatase
  Enzymes > 3. Hydrolases > 3.1  Acting on ester bonds > 3.1.3  Phosphoric-monoester hydrolases > 3.1.3.83  D-glycero-alpha-D-manno-heptose 1,7-bisphosphate 7-phosphatase
  Lipopolysaccharide biosynthesis proteins > Core region

This ortholog is D-glycero-D-manno-heptose 1,7-bisphosphate phosphatase.
KEGG ortholog K03273
Symbol: gmhB
EC: 3.1.3.82, 3.1.3.83

[Genes in model organisms]
  Escherichia coli K-12 MG1655: gmhB
  Mycobacterium tuberculosis H37Rv: gmhB
  Pseudomonas aeruginosa PAO1: PA0006
  Synechocystis sp. PCC 6803: hisB

[Cross-references]
  COG: COG0241
  GO: 0034200

[References]
  Kneidinger B et al. Biosynthesis pathway of ADP-L-glycero-beta-D-manno-heptose in Escherichia coli. J Bacteriol 184:363-9 (2002) doi:10.1128/JB.184.2.363-369.2002
  Wang L et al. Divergence of biochemical function in the HAD superfamily: D-glycero-D-manno-heptose-1,7-bisphosphate phosphatase (GmhB). Biochemistry 49:1072-81 (2010) doi:10.1021/bi902018y
